Catsperg2 (MGI:MGI:1923968)
Organism: Mus musculus
Type: Gene Ontology causal activity model

Annotated activities:
- Catsperg2 has no recorded biological process [GO_REF:0000015]
- Catsperg2 has protein binding; input Catsper1 [PMID 19516020]
Other statements:
- Catsperg2 (located in motile cilium (part of sperm)) [PMID 19516020]